Pathway figure: Cholesterol metabolism: from lipidomics to immunology
Paper: Cholesterol metabolism: from lipidomics to immunology. William J. Griffiths, et al. J Lipid Res. 2022 Feb;63(2):100165. PMC8953665, F1
Text mining of the figure suggests these Homo sapiens genes: TLR4, TLR3, TLR2, CYP27A1, IL1B, IFNR, STAT1, SOAT1, CH25H, LIPA
Text mining of the figure suggests these Mus musculus genes: Tlr3, Tlr2, Cyp27a1, Il1b, Stat1, Soat1, Ch25h, Lipa

Caption: Pathway map summarizing the involvement of 25-HC in the immune response. The involvement of 26-HC in some of the pathways is also shown. Blue arrows signify a “process,” red arrows a chemical reaction, Τ signifies inhibition of a process, black arrows indicate transport, arrows with a diamond arrowhead indicate activation of a receptor, and green oval arrowheads indicate catalysis. Oxysterols are on a light green background, enzymes are on a dark green background, nuclear receptors are on a purple background, ILs on a dark salmon background, and end processes on a light salmon background. See for oxysterol structures.
